Reaction: PGIS + Sodium cyanide <-> Enzyme-ligand complex (SABIO-RK)

Homo sapiens: prostaglandin-I synthase (EC 5.3.99.4), PTGIS (Q16647). Source: Characterization of heme environment and mechanism of peroxide bond cleavage in human prostacyclin synthase (PMID 16406803).
  PGIS + Sodium cyanide => Enzyme-ligand complex; tissue aorta